One subsystem of Koduru2022 - Lactobacillus casei BL23 (BioModels MODEL2210190002), a genome-scale metabolic model of Lacticaseibacillus casei BL23: 13 reactions and 12 genes.

- H2O + O-Phospho-4-hydroxy-L-threonine -> 4-Hydroxy-L-threonine + Phosphate in the cytoplasm. threonine synthase (EC 4.2.3.1), encoded by COBRAProtein36 [LCABL_RS11370].
- ATP + L-Homoserine -> ADP + H+ + O-Phospho-L-homoserine in the cytoplasm. homoserine kinase (EC 2.7.1.39), encoded by COBRAProtein324 [LCABL_RS11365].
- H2O + O-Phospho-L-homoserine -> Phosphate + L-Threonine in the cytoplasm. threonine synthase (EC 4.2.3.1), encoded by COBRAProtein36 [LCABL_RS11370].
- L-Threonine -> 2-Oxobutanoate + Ammonium in the cytoplasm. L-serine ammonia-lyase (EC 4.3.1.19), encoded by COBRAProtein555 [LCABL_RS11500].
- L-Threonine <-> Acetaldehyde + Glycine in the cytoplasm. threonine aldolase (EC 4.1.2.5), encoded by COBRAProtein252 [LCABL_RS06765].
- NAD+ + L-Threonine -> L-2-Amino-3-oxobutanoate + 2 H+ + NADH in the cytoplasm. L-threonine dehydrogenase (EC 1.1.1.103), encoded by COBRAProtein643 [LCABL_RS14265].
- 3-Phospho-D-glycerate + NAD+ -> 3-Phosphohydroxypyruvate + H+ + NADH in the cytoplasm. phosphoglycerate dehydrogenase (EC 1.1.1.95), encoded by COBRAProtein416 [LCABL_RS08290] or COBRAProtein415 [LCABL_RS00930].
- L-Serine -> Ammonium + Pyruvate in the cytoplasm. L-serine deaminase (EC 4.3.1.17), encoded by COBRAProtein492 [LCABL_RS06960] or COBRAProtein491 [LCABL_RS06955].
- D-Serine -> Ammonium + Pyruvate in the cytoplasm. D-serine deaminase (EC 4.3.1.18), encoded by COBRAProtein555 [LCABL_RS11500].
- S aminomethyldihydrolipoamide + 5,6,7,8-Tetrahydrofolate -> Lipoamide + 5,10-Methylenetetrahydrofolate + Ammonia in the cytoplasm. S aminomethyldihydrolipoylprotein 6S tetrahydrofolate aminomethyltransferase ammonia forming (EC 2.1.2.10), encoded by COBRAProtein249 [LCABL_RS09610].
- L-Homoserine -> 2-Oxobutanoate + Ammonium in the cytoplasm. L-homeserine ammonia-lyase, encoded by COBRAProtein149 [LCABL_RS03265].
- C 3 Indolyl glycerol 3 phosphate + L-Serine <-> Glyceraldehyde 3-phosphate + H2O + L-Tryptophan in the cytoplasm. L-serine hydrolyase (EC 4.2.1.20), encoded by COBRAProtein661 [LCABL_RS06735].
- H+ + Hydroxypyruvate + NADH <-> (R)-Glycerate + NAD+ in the cytoplasm. glycerate dehydrogenase (EC 1.1.1.26, 1.1.1.29, 1.1.1.81), encoded by COBRAProtein415 [LCABL_RS00930].

Subsystem: Glycine, serine and threonine metabolism